MNXR196690: reaction in the MetaNetX namespace

Reaction: pheophytin b + H2O = pheide b + phytol
Mass and charge balanced.
Compounds:
- pheophytin b (MNXM1108362; chebi:38256), C55H72N4O6, charge 0, SMILES C=CC1=C(C)/C2=C/C3=N/C(=C4\C5=C(C(=O)[C@@H]4C(=O)OC)C(C)=C(/C=C4\N=C(/C=C/1N2)C(C=O)=C4CC)N5)[C@@H](CCC(=O)OC/C=C(\C)CCC[C@H](C)CCC[C@H](C)CCCC(C)C)[C@@H]3C
- H2O (WATER; mnx:WATER), H2O, charge 0, SMILES [H]O[H]
- pheide b (MNXM1368747; seedM:cpd24702), C35H34N4O6, charge 0, SMILES C=CC1=C2/C=C3\N/C(=C\C4=C(C)C5=C(N4)C(=C(C(=O)OC)C5=O)C4=[NH+]/C(=C\C(=C1C)N2)[C@@H](C)[C@@H]4CCC(=O)[O-])C(CC)=C3C=O
- phytol (MNXM2712; chebi:17327), C20H40O, charge 0, SMILES C/C(=C\CO)CCC[C@H](C)CCC[C@H](C)CCCC(C)C

The same reaction in each source database:
- ModelSEED rxn43646: H2O + pheophytin b = H+ + Phytol + pheide b
